Category: Adrenaline
Organism: Homo sapiens
Source: CellChatDB, pathway

Members (9):
- ADRA1A, ADRA1B, ADRA1D, ADRA2A, ADRA2B, ADRA2C, ADRB1, ADRB2, ADRB3